Text mining of the figure suggests these Homo sapiens genes: MTOR, SP1, XBP1

Caption: GFAT1 is a key driver of early hypertrophic growth through mTOR activation, while GFAT2 predominantly activates the Akt pathway, promoting pro-hypertrophic signaling. The temporal regulation of GFAT1 during the progression from early hypertrophy to heart failure highlights its stage-specific role. In diabetic cardiomyopathy, chronic hyperglycemia-induced GFAT activation leads to excessive O-GlcNAcylation, which drives pathological changes, including fibrosis, apoptosis, and inflammation, while limiting the cardioprotective effects of rIPC. In heart failure, GFAT-mediated O-GlcNAcylation of calcium-handling proteins contributes to arrhythmias, contractile dysfunction, and adverse remodeling. During ischemia/reperfusion injury, GFAT1, regulated by Xbp1s, promotes HBP flux and O-GlcNAcylation, which can exert a cardioprotective effect
Paper: Glutamine: fructose-6-phosphate amidotransferase (GFAT) in the pathology of diseases: a review. Caiting Yang, et al. Cell Death Discov. 2026;12(NA). PMC12847842, F4
Pathway figure: Molecules in GFAT-mediated cardiovascular disease
